methanogenesis from methylthiopropanoate (MetaCyc pathway; reactions matched in BKMS-react)

1. [methyl-Co(III) methanethiol-specific corrinoid protein] + coenzyme M = methyl-CoM + [Co(I) methanethiol-specific corrinoid protein] + H+
   enzyme: methylated-thiol-coenzyme M methyltransferase (EC 2.1.1.251)
   note: natural substrates, protein
   ids: MetaCyc RXN-8126
2. 3-(methylsulfanyl)propanoate + [Co(I) methanethiol-specific corrinoid protein] + H+ = [methyl-Co(III) methanethiol-specific corrinoid protein] + 3-sulfanylpropanoate
   enzyme: methylated-thiol-coenzyme M methyltransferase (EC 2.1.1.251)
   note: The enzyme, which is involved in methanogenesis from methylated thiols, such as methane thiol, dimethyl sulfide, and 3-S-methylmercaptopropionate, catalyses two successive steps - the transfer of a methyl group from the substrate to the cobalt cofactor of a methylated-thiol-specific corrinoid protein (MtsB), and the subsequent transfer of the methyl group from the corrinoid protein to coenzyme M. With most other methanogenesis substrates this process is carried out by two different enzymes (for example, |FRAME: RXN-8095 "EC 2.1.1.90, methanol—corrinoid protein Co-methyltransferase"|, and |FRAME: RXN-8096 "EC 2.1.1.246, methylated methanol-specific corrinoid protein:coenzyme M methyltransferase"|). The cobalt is oxidized during methylation from the Co(I) state to the Co(III) state, and is reduced back to the Co(I) form during demethylation.; natural substrates, protein
   ids: MetaCyc RXN-8130
Gene names in square brackets are Swiss-Prot proteins with that EC number.